Tetrahydrofolate interconversion in Lactiplantibacillus plantarum (strain ATCC BAA-793 / NCIMB 8826 / WCFS1) (Lactobacillus plantarum)

Class: One-carbon metabolism

Member: Formate--tetrahydrofolate ligase, gene fhs (lp_1779), UniProt Q88W76, EC 6.3.4.3
  (6S)-5,6,7,8-tetrahydrofolate + formate + ATP = (6R)-10-formyltetrahydrofolate + ADP + phosphate [RHEA:20221]
  Evidence for the pathway: by sequence model
Member: Bifunctional protein FolD, gene folD (lp_1599), UniProt Q88WM8, EC 1.5.1.5, 3.5.4.9
  (6R)-5,10-methylene-5,6,7,8-tetrahydrofolate + NADP(+) = (6R)-5,10-methenyltetrahydrofolate + NADPH [RHEA:22812]
  (6R)-5,10-methenyltetrahydrofolate + H2O = (6R)-10-formyltetrahydrofolate + H(+) [RHEA:23700]
  Function: Catalyzes the oxidation of 5,10-methylenetetrahydrofolate to 5,10-methenyltetrahydrofolate and then the hydrolysis of 5,10-methenyltetrahydrofolate to 10-formyltetrahydrofolate.
  Evidence for the pathway: by sequence model
Member: Serine hydroxymethyltransferase, gene glyA (lp_2375), UniProt Q88UT5, EC 2.1.2.1
  (6R)-5,10-methylene-5,6,7,8-tetrahydrofolate + glycine + H2O = (6S)-5,6,7,8-tetrahydrofolate + L-serine [RHEA:15481]
  Cofactors: pyridoxal 5'-phosphate
  Location: Cytoplasm
  Function: Catalyzes the reversible interconversion of serine and glycine with tetrahydrofolate (THF) serving as the one-carbon carrier. This reaction serves as the major source of one-carbon groups required for the biosynthesis of purines, thymidylate, methionine, and other important biomolecules. Also exhibits THF-independent aldolase activity toward beta-hydroxyamino acids, producing glycine and aldehydes, via a retro-aldol mechanism.
  Evidence for the pathway: by sequence model
